Relations of Homo sapiens DCTN1 in Comparative Toxicogenomics Database, through Pathway Commons
This database curates links between chemicals and genes. Its gene-to-gene pairs are inferred by rule, often only because both genes are linked to the same chemical, so the cited papers may not show a direct effect.

DCTN1 has its expression controlled by FGF2 [PMID 37664457]; PON1 [PMID 21673326].
DCTN1 is affected by 2-amino-14,16-dimethyloctadecan-3-ol [PMID 32044396]; 4,4'-sulfonyldiphenol [PMID 31601247, 34186270]; CGP 52608 [PMID 28238834]; FR900359 [PMID 37730182]; Resveratrol [PMID 22234583]; Selenium [PMID 19244175]; Zinc deficiency [PMID 22171008]; acrolein [PMID 32699268]; alpha-pinene [PMID 32699268]; amiodarone [PMID 19774075]; benzo[a]pyrene [PMID 27901495]; bisphenol A [PMID 34186270, 37567409]; bisphenol F [PMID 34186270]; cobalt dichloride [PMID 19376846]; ivermectin [PMID 32959892]; ozone [PMID 32699268, 35430440]; ribonucleotide; sunitinib [PMID 31533062]; valproic acid [PMID 37505509]; volatile organic compound [PMID 32699268].
DCTN1 is in a complex with RORA.